Pathway figure: Anaerobic methane oxidation coupled to manganese reduction by members of the Methanoperedenaceae
Paper: Anaerobic methane oxidation coupled to manganese reduction by members of the Methanoperedenaceae. Andy O. Leu, et al. ISME J. 2020 Apr;14(4):1030-1041. PMC7082337, F5

Caption: Electrons from methane are generated through the “reverse methanogenesis” pathway and transferred into the menaquinone pool (MK/MKH2) via the Fpo and Hdr complexes, which oxidize F420H2 and CoM-SH + CoB-SH, respectively. Reducing equivalents are transferred via the menaquinone:cytochrome c oxidoreductases to MHCs located outside the cytoplasm to reduce the Mn(IV) oxides. Abbreviations for enzymes and co-factors: H4MPT tetrahydromethanopterin, MFR methanofuran, Fwd formylmethanofuran dehydrogenase, Ftr formylmethanofuran/H4MPT formyltransferase, Mch methenyl-H4MPT cyclohydrolase, Mtd F420-dependent methylene H4MPT dehydrogenase, Mer F420-dependent methylene-H4MPT reductase, Mtr Na+-translocating methyl-H4MPT:coenzyme M methyltransferase, Mcr methyl-coenzyme M reductase, Fpo F420H2 dehydrogenase, MK menaquinone, CoB-SH coenzyme B, CoM-SH coenzyme M, Fd ferredoxin, Hdr heterodisulfide reductase, FrhB F420-reducing hydrogenase subunit B, Cytb b-type cytochrome, NrfD polysulfide reductase subunit D, FeS ferredoxin iron–sulfur protein. The MHCs are colored blue and a number of hemes are indicated as red diamonds. Each potential MHC represented has a TPM above the median gene TPM for each species.
